Text mining of the figure suggests these Homo sapiens genes: SOCS3, STAT3, SYK, TF, PIAS3
Text mining of the figure suggests these Mus musculus genes: Socs3, Stat3, Syk, Pias3

Caption: Physiological regulation and pharmacological inhibition of the STAT3 signalling pathway. STAT3 is a key player in cell signalling and transcription in response to a wide range of stimuli and in various ways. The most relevant STAT3 signalling pathways in vascular diseases are indicated with continuous lines; less well-investigated STAT3 signalling pathways are indicated with broken lines. GTP, guanosine triphosphate; JAK, janus kinase; JNK, c-Jun N-terminal kinase; MAPK, mitogen-activated protein kinase; miRNA, microRNA; NFκB, nuclear factor ‘kappa-light-chain-enhancer’ of activated B-cells; P, phosphate residue; PIAS3, protein inhibitor of activated STAT; PLC-γ2, phospholipase C, γ2 isoform; PTP, protein tyrosine phosphatase; SOCS3, suppressor of cytokine signalling; Syk, spleen tyrosine kinase; TF, transcription factor.
Paper: Emerging translational approaches to target STAT3 signalling and its impact on vascular disease. Jochen Dutzmann, et al. Cardiovasc Res. 2015 Jun 1;106(3):365-374. PMC4431663, F1
Pathway figure: Physiological regulation and pharmacological inhibition of the STAT3 signalling pathway
